3,5-dimethylorsellinate + (2E,6E)-farnesyl diphosphate = (3R)-3-farnesyl-6-hydroxy-2,3,5-trimethyl-4-oxocyclohexa-1,5-diene-1-carboxylate + diphosphate + H(+)
Rhea reaction RHEA:49632

Left side:
- 3,5-dimethylorsellinate: CHEBI:131856; formula C10H11O4, charge -1; SMILES Cc1c(C)c(C(=O)[O-])c(O)c(C)c1O
- (2E,6E)-farnesyl diphosphate [2-trans,6-trans-farnesyl diphosphate(3−)]: CHEBI:175763; formula C15H25O7P2, charge -3; SMILES CC(C)=CCC/C(C)=C/CC/C(C)=C/COP(=O)([O-])OP(=O)([O-])[O-]
Right side:
- (3R)-3-farnesyl-6-hydroxy-2,3,5-trimethyl-4-oxocyclohexa-1,5-diene-1-carboxylate [(3R)-farnesyl-2,3,5-trimethyl-6-oxido-4-oxocyclohexa-1,5-diene-1-carboxylate]: CHEBI:131857; formula C25H34O4, charge -2; SMILES CC(C)=CCC/C(C)=C/CC/C(C)=C/C[C@@]1(C)C(=O)C(C)=C([O-])C(C(=O)[O-])=C1C
- diphosphate [diphosphate(3−)]: CHEBI:33019; formula HO7P2, charge -3; SMILES O=P([O-])([O-])OP(=O)([O-])O
- H(+) [hydron]: CHEBI:15378; formula H, charge 1; SMILES [H+]
Reaction SMILES (left to right): CC1=C(C)C(C(=O)[O-])=C(O)C(C)=C1O.CC(C)=CCC/C(C)=C/CC/C(C)=C/COP(=O)([O-])OP(=O)([O-])[O-]>>CC(C)=CCC/C(C)=C/CC/C(C)=C/C[C@@]1(C)C(=O)C(C)=C([O-])C(C(=O)[O-])=C1C.O=P([O-])([O-])OP(=O)([O-])O.[H+]
Status: approved, chemically balanced.
Comment: Published in: Itoh, T., Tokunaga, K., Radhakrishnan, E.K., Fujii, I., Abe, I. Ebizuka, Y. and Kushiro, T. Identification of a key prenyltransferase involved in biosynthesis of the most abundant fungal meroterpenoids derived from 3,5-dimethylorsellinic acid. ChemBioChem 13 (2012) 1132-1135.

Enzymes curated in Swiss-Prot (8 proteins, 7 organisms):
- Aspergillus novofumigatus (strain IBT 16806): nvfB, DMOA farnesyltransferase nvfB (A0A2I1BT09; physiological direction left-to-right; experimental; PMID:29968715)
- Aspergillus terreus (strain NIH 2624 / FGSC A1156): trt2, Polyprenyl transferase trt2 (Q0C8A6; physiological direction left-to-right; experimental; PMID:22549923, PMID:22782788)
- Aspergillus calidoustus: ausN, Polyprenyl transferase ausN (A0A0U5CJV1; physiological direction left-to-right; by similarity)
- Aspergillus nidulans (strain FGSC A4 / ATCC 38163 / CBS 112.46 / NRRL 194 / M139) (Emericella nidulans): ausN, Polyprenyl transferase ausN (Q5AR21; physiological direction left-to-right; curator inference; PMID:22329759)
- Penicillium brasilianum: ausN, Polyprenyl transferase ausN (A0A0F7TXA1; physiological direction left-to-right; by similarity); prhE, Polyprenyl transferase prhE (A0A1E1FFM8; physiological direction left-to-right; curator inference; PMID:27602587)
- Penicillium roqueforti: adrG, Prenyltransferase adrG (A0A1Y0BRF7; physiological direction left-to-right; curator inference; PMID:28529508)
- Penicillium rubens (strain ATCC 28089 / DSM 1075 / NRRL 1951 / Wisconsin 54-1255) (Penicillium chrysogenum): adrG, Prenyltransferase adrG (B6HV35; physiological direction left-to-right; curator inference)

Literature: PMID:29968715
